IFNG
Type: protein
Organism: Homo sapiens
Identifier: P01579
Protein name: Interferon gamma

Targets:
1. IFNG up-regulates ARDS (phenotype) (indirect). PMID 32446778
2. IFNG up-regulates Demyelination (phenotype) (indirect). PMID 24507514
3. IFNG up-regulates Immune_response (phenotype) (indirect). PMID 32283152
4. IFNG up-regulates Inflammation (phenotype) (indirect). PMID 18231581
5. IFNG up-regulates the activity of RFX5 (indirect). PMID 9177217
6. IFNG up-regulates SLC11A1 (indirect). PMID 11909746
7. IFNG down-regulates MYOD1 (indirect). PMID 11009425
8. IFNG down-regulates the activity of NfKb-p65/p50 (complex) (indirect). PMID 23667107
9. IFNG up-regulates IFNGR1 by binding. PMID 12438563, PMID 10986460
10. IFNG up-regulates the activity of IFNGR1 by binding. PMID 23898330
11. IFNG up-regulates IFNGR2 by binding. PMID 7673114
12. IFNG up-regulates the activity of IFNGR2/INFGR1 (complex) by binding. PMID 23898330
13. IFNG increases the expression of GCH1 by transcriptional regulation (indirect). PMID 20525234
14. IFNG increases the expression of HLA-B by transcriptional regulation (indirect). PMID 2507660
15. IFNG up-regulates the activity of IL6 by transcriptional regulation (indirect). PMID 9198002
16. IFNG increases the expression of NOD2 by transcriptional regulation (indirect). PMID 18647246
17. IFNG increases the expression of RIPK2 by transcriptional regulation (indirect). PMID 18647246
18. IFNG increases the expression of S100A10 by transcriptional regulation (indirect). PMID 12645529
19. IFNG increases the expression of SOCS1 by transcriptional regulation (indirect). PMID 19482358
20. IFNG represses the expression of DIO (protein family) by transcriptional regulation (indirect). PMID 9397972
21. IFNG represses the expression of DIO1 by transcriptional regulation (indirect). PMID 9397972
22. IFNG represses the expression of LPL by transcriptional regulation (indirect). PMID 2114181, PMID 10909770